MED8 (SGD:S000000397)
GO-CAM causal activity model. Organism: Saccharomyces cerevisiae S288C.

Annotated activities:
- MED8 has RNA polymerase II cis-regulatory region sequence-specific DNA binding [direct assay: PMID 12054864]
- MED8 has TBP-class protein binding [direct assay: PMID 16964259]
- MED8 acts in positive regulation of transcription by RNA polymerase II [mutant phenotype: PMID 18381891]
- MED8 acts in negative regulation of transcription by RNA polymerase II [direct assay: PMID 15705057]
- MED8 has protein-macromolecule adaptor activity [mutant phenotype: PMID 18381891]
- MED8 has transcription corepressor activity; input RGT1 [physical interaction: PMID 16528100]
Other statements:
- MED8 (part of core mediator complex) [direct assay: PMID 9891034]